Organism: Sagiyama virus
EC: 2.1.1.-, 2.7.7.-, 3.4.22.-, 3.6.1.15, 3.6.1.74, 3.6.4.13, 3.2.2.-, 2.7.7.19, 2.7.7.48
Specific function: Inactive precursor of the viral replicase, which is activated by cleavages carried out by the viral protease nsP2.The early replication complex formed by the polyprotein P123 and nsP4 synthesizes minus-strand RNAs (By similarity). As soon P123 is cleaved into mature proteins, the plus-strand RNAs synthesis begins (By similarity).The early replication complex formed by the polyprotein P123' and nsP4 synthesizes minus-strand RNAs (Probable). Polyprotein P123' is a short-lived polyprotein that accumulates during early stage of infection (Probable). As soon P123' is cleaved into mature proteins, the plus-strand RNAs synthesis begins (Probable).Cytoplasmic capping enzyme that catalyzes two virus-specific reactions: methyltransferase and nsP1 guanylyltransferase (By similarity). mRNA-capping is necessary since all viral RNAs are synthesized in the cytoplasm, and host capping enzymes are restricted to the nucleus (Probable). The enzymatic reaction involves a covalent link between 7-methyl-GMP and nsP1, whereas eukaryotic capping enzymes form a covalent complex only with GMP (By similarity). nsP1 capping consists in the following reactions: GTP is first methylated into 7-methyl-GMP and then is covalently linked to nsP1 to form the m7GMp-nsP1 complex from which 7-methyl-GMP complex is transferred to the mRNA to create the cap structure (By similarity). NsP1 is needed for the initiation of the minus-strand RNAs synthesis (By similarity). Probably serves as a membrane anchor for the replication complex composed of nsP1-nsP4 (By similarity). Palmitoylated nsP1 is remodeling host cell cytoskeleton, and induces filopodium-like structure formation at the surface of the host cell (By similarity).Multifunctional protein whose N-terminus is part of the RNA polymerase complex and displays NTPase, RNA triphosphatase and helicase activities (By similarity). NTPase and RNA triphosphatase are involved in viral RNA capping and helicase keeps a check on the dsRNA replication intermediates (By similarity). The C-terminus harbors a protease that specifically cleaves the polyproteins and releases the mature proteins (By similarity). Required for the shutoff of minus-strand RNAs synthesis (By similarity). Specifically inhibits the host IFN response by promoting the nuclear export of host STAT1 (By similarity). Also inhibits host transcription by inducing rapid proteasome-dependent degradation of POLR2A, a catalytic subunit of the RNAPII complex (By similarity). The resulting inhibition of cellular protein synthesis serves to ensure maximal viral gene expression and to evade host immune response (By similarity).Seems to be essential for minus-strand RNAs and subgenomic 26S mRNAs synthesis (By similarity). Displays mono-ADP-ribosylhydrolase activity (Probable). ADP-ribosylation is a post-translational modification that controls various processes of the host cell and the virus probably needs to revert it for optimal viral replication (Probable). Binds proteins of FXR family and sequesters them into the viral RNA replication complexes thereby inhibiting the formation of host stress granules on viral mRNAs (Probable). The nsp3'-FXR complexes bind viral RNAs and probably orchestrate the assembly of viral replication complexes, thanks to the ability of FXR family members to self-assemble and bind DNA (Probable).Seems to be essential for minus-strand RNAs and subgenomic 26S mRNAs synthesis (By similarity). Displays mono-ADP-ribosylhydrolase activity (By similarity). ADP-ribosylation is a post-translantional modification that controls various processes of the host cell and the virus probably needs to revert it for optimal viral replication (By similarity). Binds proteins of G3BP family and sequesters them into the viral RNA replication complexes thereby inhibiting the formation of host stress granules on viral mRNAs (By similarity). The nsp3-G3BP complexes bind viral RNAs and probably orchestrate the assembly of viral replication complexes, thanks to the ability of G3BP family members to self-assemble and bind DNA (By similarity).RNA dependent RNA polymerase (By similarity). Replicates genomic and antigenomic RNA by recognizing replications specific signals. The early replication complex formed by the polyprotein P123 and nsP4 synthesizes minus-strand RNAs (By similarity). The late replication complex composed of fully processed nsP1-nsP4 is responsible for the production of genomic and subgenomic plus-strand RNAs (By similarity). The core catalytic domain of nsP4 also possesses terminal adenylyltransferase (TATase) activity that is probably involved in maintenance and repair of the poly(A) tail, an element required for replication of the viral genome (By similarity).
Domains: A1pp; (PF01661), RdRP_2 (PF00978), Viral_helicase1 (PF01443), Vmethyltransf (PF01660), Peptidase_C9 (PF01707)

Gene Ontology:
Biological process: transcription, DNA-dependent; viral RNA genome replication; 7-methylguanosine mRNA capping; suppression by virus of host RNA polymerase II activity
Cellular component: host cell filopodium; host cell plasma membrane; host cell nucleus; host cell cytoplasmic vesicle membrane; membrane
Molecular function: metal ion binding; RNA-directed RNA polymerase activity; polynucleotide 5'-phosphatase activity; cysteine-type peptidase activity; mRNA methyltransferase activity; polynucleotide adenylyltransferase activity; nucleoside-triphosphatase activity; RNA helicase activity; GTP binding; RNA binding; ATP binding

References:
PMID 10769079

Protein: Polyprotein P1234 (UniProt Q9JGL0, HMDBP12369); also called P1234, Non-structural polyprotein